Pathway figure: Lymphangiogenesis and Lymphatic Metastasis in Breast Cancer
Paper: Lymphangiogenesis and Lymphatic Metastasis in Breast Cancer. Sophia Ran, et al. Pathophysiology. ;17(4):229-251. PMC2891887, F2
Text mining of the figure suggests these Homo sapiens genes: VEGFC, VEGFA, CCL21, CCR7, CXCR4

Caption: Panel 1: Inflammation, hypoxia and reactive oxygen species (ROS) up-regulate expression of pro-lymphangiogenic factors VEGF-C, VEGF-D and VEGF-A produced by both tumor neoplastic and tumor-associated stromal cells (e.g. macrophages and fibroblasts). Panel 2: New lymphatic vessels are formed mainly in the peritumoral region but in some cases also intratumorally. The formation of new lymphatic vessels involves activation of VEGFR-3 by VEGF-C/-D and VEGFR-2 by VEGF-A as well as mature forms of VEGF-C/-D. Following, LEC proliferate, migrate and assemble into new vessels. The process may include incorporation of tumor-recruited circulating LEC progenitor cells. Panel 3: Tumor cells might actively invade intratumoral or peritumoral lymphatic vessels, or might be passively encapsulated by lymphatic vessels. Both types of interactions promote LVI leading to lymphatic metastasis to the sentinel lymph node. The active metastasis includes chemotactic recruitment of tumor cells expressing CCR7 or CXCR4 receptors by corresponding chemokines (CCL21 and SDF-1) expressed by the local lymphatic system. Panel 4: Unknown tumor-secreted factors that may include, but not limited to VEGF-A and VEGF-C, elicit profound morphological changes in the sentinel LN culminating in lymph node lymphangiogenesis (LNL) and lymphatic hypertrophy. Dramatically increased lymph flow in and out of the sLN promotes both lymphatic metastasis and further dissemination to distant organs. Panel 5: The pathway to distant organs may occur through both blood and lymphatic vasculature. Following dissemination through lymphatic vessels to the sentinel LN, tumor cells may enter the blood circulation through nodal blood vessels, or proceed with the lymphatic flow and enter the venous circulation via the thoracic duct, both pathways leading to distant organ metastasis.
